Protein lipoylation via endogenous pathway in Chlamydia trachomatis serovar A (strain ATCC VR-571B / DSM 19440 / HAR-13)

Class: Protein modification

Sub-pathway: protein N(6)-(lipoyl)lysine from octanoyl-[acyl-carrier-protein]
Step 2 of 2: Lipoyl synthase, gene lipA (CTA_0608), UniProt Q3KLD9, EC 2.8.1.8
  [[Fe-S] cluster scaffold protein carrying a second [4Fe-4S](2+) cluster] + N(6)-octanoyl-L-lysyl-[protein] + 2 oxidized [2Fe-2S]-[ferredoxin] + 2 S-adenosyl-L-methionine + 4 H(+) = [[Fe-S] cluster scaffold protein] + N(6)-[(R)-dihydrolipoyl]-L-lysyl-[protein] + 4 Fe(3+) + 2 hydrogen sulfide + 2 5'-deoxyadenosine + 2 L-methionine + 2 reduced [2Fe-2S]-[ferredoxin] [RHEA:16585]
  Cofactors: [4Fe-4S] cluster
  Location: Cytoplasm
  Evidence for the pathway: by sequence model
